Relations of Homo sapiens TBRG4 in Comparative Toxicogenomics Database, through Pathway Commons
Pathway Commons computed the links between genes from records about chemicals. Many just mean that two genes share a chemical or a treatment in the cited papers.

TBRG4 has its expression controlled by FGF2 [PMID 37664457].
TBRG4 is affected by 2,2',4,4'-Tetrabromodiphenyl ether [PMID 19095052]; 2,3,7,8-tetrachlorodibenzodioxine [PMID 19465110, 19770486, 21296121]; 4,4'-sulfonyldiphenol [PMID 31945527]; 4-(N-nitrosomethylamino)-1-(3-pyridyl)butan-1-one [PMID 19038236]; Aroclor 1254 [PMID 16934159]; FR900359 [PMID 37730182]; N-methyl-N'-nitro-N-nitrosoguanidine [PMID 12634122]; all-trans-retinoic acid [PMID 23724009]; aristolochic acid A [PMID 33212167]; bisphenol A [PMID 25047013, 29275510, 31601247, 37567409]; fulvestrant [PMID 31601247]; ivermectin [PMID 32959892]; methyl methanesulfonate [PMID 23649840]; paracetamol [PMID 21420995]; potassium dichromate [PMID 23718831]; ribonucleotide; sodium arsenite [PMID 34032870]; valproic acid [PMID 21427059, 28001369, 29154799, 29501571].